Type: complex
Organism: Homo sapiens

Curated causal relations that act on it:
1. ASDURF (ASNSD1 upstream open reading frame protein) is a component of [this complex].
  Evidence (PMID 30484152; Homo sapiens): The PAQosome (Particle for Arrangement of Quaternary structure) is a large multisubunit chaperone complex that is essential for the assembly and stabilization of other macromolecular complexes. It also interacts with several chaperones including Hsp90, Hsp70, and CCT. The PAQosome is comprised of the R2TP complex, the URI1 prefoldin complex (also known as the non-canonical prefoldin-like complex), the RNA polymerase subunit RPB5, and the WD40 repeat protein WDR92.
2. DNAAF10 (Dynein axonemal assembly factor 10) is a component of [this complex].
  Evidence (PMID 30484152; Homo sapiens): The PAQosome (Particle for Arrangement of Quaternary structure) is a large multisubunit chaperone complex that is essential for the assembly and stabilization of other macromolecular complexes. It also interacts with several chaperones including Hsp90, Hsp70, and CCT. The PAQosome is comprised of the R2TP complex, the URI1 prefoldin complex (also known as the non-canonical prefoldin-like complex), the RNA polymerase subunit RPB5, and the WD40 repeat protein WDR92.
3. POLR2E (DNA-directed RNA polymerases I, II, and III subunit RPABC1) is a component of [this complex].
  Evidence (PMID 30484152; Homo sapiens): The PAQosome (Particle for Arrangement of Quaternary structure) is a large multisubunit chaperone complex that is essential for the assembly and stabilization of other macromolecular complexes. It also interacts with several chaperones including Hsp90, Hsp70, and CCT. The PAQosome is comprised of the R2TP complex, the URI1 prefoldin complex (also known as the non-canonical prefoldin-like complex), the RNA polymerase subunit RPB5, and the WD40 repeat protein WDR92.
4. R2TP core co-chaperone (complex: RPAP3, PIH1D1, RUVBL2, RUVBL1) is a component of [this complex].
  Evidence (PMID 30484152; Homo sapiens): The PAQosome (Particle for Arrangement of Quaternary structure) is a large multisubunit chaperone complex that is essential for the assembly and stabilization of other macromolecular complexes. It also interacts with several chaperones including Hsp90, Hsp70, and CCT. The PAQosome is comprised of the R2TP complex, the URI1 prefoldin complex (also known as the non-canonical prefoldin-like complex), the RNA polymerase subunit RPB5, and the WD40 repeat protein WDR92.
5. URI1 prefoldin co-chaperone (complex: PFDN6, URI1, PDRG1, UXT, PFDN2) is a component of [this complex].
  Evidence (PMID 30484152; Homo sapiens): The PAQosome (Particle for Arrangement of Quaternary structure) is a large multisubunit chaperone complex that is essential for the assembly and stabilization of other macromolecular complexes. It also interacts with several chaperones including Hsp90, Hsp70, and CCT. The PAQosome is comprised of the R2TP complex, the URI1 prefoldin complex (also known as the non-canonical prefoldin-like complex), the RNA polymerase subunit RPB5, and the WD40 repeat protein WDR92.

Regulated entity: PAQosome co-chaperone complex
Identifier: SIGNOR-C516
Members: ASDURF, POLR2E, DNAAF10, URI1 prefoldin co-chaperone, R2TP core co-chaperone